Organism: Pseudomonas fluorescens (strain Pf0-1)

Sub-pathway: sulfite from sulfate
Step 1 of 3: Sulfate adenylyltransferase subunit 2, gene cysD (Pfl01_0877), UniProt Q3KHY6, EC 2.7.7.4
  sulfate + ATP + H(+) = adenosine 5'-phosphosulfate + diphosphate [RHEA:18133]
  Evidence for the pathway: by sequence model

Pathway: hydrogen sulfide biosynthesis (sulfur metabolism) in Pseudomonas fluorescens (strain Pf0-1).
